Transport, Inner Membrane in an organism that the file does not name
Subsystem of Published model iCB925, a genome-scale metabolic model of an organism that the file does not name. It holds 1 reaction and 31 genes.
The model file names no subsystems; reactions are grouped by the subsystem or pathway that their identifiers have in BiGG, VMH, KEGG or MetaCyc, so a group may be only a fragment of its pathway.

1. Cellobiose transport via PEPPyr PTS
   celb [extracellular] + pep [cytoplasm] => celb6p [cytoplasm] + pyr [cytoplasm]
   Genes: Cbei_0950 or Cbei_1478 or Cbei_2665 or Cbei_2707 or Cbei_2813 or Cbei_4634 or Cbei_4638 or Cbei_4683 or Cbei_1475 or Cbei_1476 or Cbei_4635 or Cbei_4636 or Cbei_4639 or Cbei_4640 or Cbei_4684 or Cbei_4685 or Cbei_2499 or Cbei_2663 or Cbei_2666 or Cbei_0221 or Cbei_2740 or Cbei_0380 or Cbei_0758 or (Cbei_3811 and Cbei_3812) or (Cbei_4537 and Cbei_4538) or (Cbei_2708 and Cbei_2709) or (Cbei_0951 and Cbei_0952)

Genes: Cbei_0950, Cbei_1478, Cbei_2665, Cbei_2707, Cbei_2813, Cbei_4634, Cbei_4638, Cbei_4683, Cbei_1475, Cbei_1476, Cbei_4635, Cbei_4636, Cbei_4639, Cbei_4640, Cbei_4684, Cbei_4685, Cbei_2499, Cbei_2663, Cbei_2666, Cbei_0221, Cbei_2740, Cbei_0380, Cbei_0758, Cbei_3811, Cbei_3812, Cbei_4537, Cbei_4538, Cbei_2708, Cbei_2709, Cbei_0951, Cbei_0952